Category: TM9SF;Unknown_function
Organism: Homo sapiens
Source: Surfaceome, subclasses

Members (4):
TM9SF1, TM9SF2, TM9SF3, TM9SF4